ACSM4, acyl-CoA synthetase medium-chain family member 4 (Macaca mulatta)
============================================================

Lipid-related gene in the LIPID MAPS Proteome Database (LMP013724). Gene ID 722167. UniProt F7H825.

Alternate names: acyl-CoA synthetase medium-chain family member 4;
Map Location: chromosome:11
KEGG pathways: Butanoate metabolism; Metabolic pathways
GO function: catalytic activity (IEA)
GO component: mitochondrion (IEA)
Domains: AMP-binding enzyme C-terminal domain; AMP-binding, conserved site; AMP-dependent synthetase/ligase